A drug

## Properties
- Formula: C16H17N2O4S2. K
- Exact mass: 404.0267
- Mol weight: 404.55

## Efficacy
- Antibacterial, Cell wall biosynthesis inhibitor

## Class
- Antibacterial
- DG01710  beta-Lactam antibiotic
- DG01713  Penicillin skeleton group
- DG01480  Penicillin

Name of this drug: Thiphencillin potassium (USAN)
KEGG drug D06113

## Classification
- Drug groups > Antibacterial > DG01710  beta-Lactam antibiotic > DG01713  Penicillin skeleton group > DG01480  Penicillin
- Antimicrobials > Antibacterials > Cell wall biosynthesis inhibitor, beta-lactam > Other penicillin

## Comment
- beta-Lactam, penicillin

## Cross-references
- CAS: 4803-45-6
- PubChem: 47207771
- LigandBox: D06113
- NIKKAJI: J8.777G
